Pathway figure: Pharmacologic inhibitors of the Wnt/Beta-catenin signaling pathway and known interactions with pathway components (see  for references)
Paper: Targeting Wnt Pathways in Disease. Zachary F. Zimmerman, et al. Cold Spring Harb Perspect Biol. 2012 Nov;4(11):a008086. PMC3536347, F1
Text mining of the figure suggests these Homo sapiens genes: FZD7, FZD8, SFRP4, LRP6, LRP5, TNKS, GSK3B, CTNNB1, APC

Caption: Pharmacologic inhibitors of the Wnt/β-catenin signaling pathway and known interactions with pathway components (see for references). This figure depicts the Wnt/β-catenin pathway in its active state, with cytoplasmic accumulation and nuclear translocation of β-catenin, along with the transactivation of target genes in the nucleus mediated by interaction between β-catenin and members of the TCF family of transcription factors. Note that in contexts in which downstream mutations in APC or β-catenin result in constitutive pathway activation, the use of upstream inhibitors that target ligand secretion, ligand binding, and even the APC-AXIN-GSK3β complex may not be sufficient to inhibit signaling. Also, targeting of β-catenin interactors can involve either the disruption of protein interactions or the direct inhibition of transcriptional activity (see also for additional details and references).
